Pathway figure: mRNA-seq Analysis of the Gossypium arboreum transcriptome Reveals Tissue Selective Signaling in Response to Water Stress during Seedling Stage
Paper: mRNA-seq Analysis of the Gossypium arboreum transcriptome Reveals Tissue Selective Signaling in Response to Water Stress during Seedling Stage. Xueyan Zhang, et al. PLoS One. 2013;8(1):e54762. PMC3557298, F4
Text mining of the figure suggests these Homo sapiens genes: 108348016, TF, EBF1, EBF2, BAK1, BIN2, NPR1

Caption: The colored bars represent the percentage of the transcripts in each bin (re-annotated to MapMan classification) whether up-regulated (red) or down-regulated (blue) under PEG or NaCl treatment in different cotton tissues. A: represents the differential expression transcripts related to auxin (IAA) signalling transduction pathway. B: represents the differential expression transcripts related to cytokinin (CK) signalling transduction pathway. C: represents the differential expression transcripts related to gibberellin (GA) signalling transduction pathway. D: represents the differential expression transcripts related to abscisic acid (ABA) signalling transduction pathway. E: represents the differential expression transcripts related to ethylene signalling transduction pathway. F: represents the differential expression transcripts related to brassinosteroid (BR) signalling transduction pathway. G: represents the differential expression transcripts related to jasmonate (JA) signalling transduction pathway. H: represents the differential expression transcripts related to salycylic acid (SA) signalling transduction pathway.
